IMP biosynthesis via de novo pathway in Sinorhizobium medicae (strain WSM419) (Ensifer medicae)

Class: Purine metabolism

Sub-pathway: 5-amino-1-(5-phospho-D-ribosyl)imidazole from N(2)-formyl-N(1)-(5-phospho-D-ribosyl)glycinamide
Step 1 of 2: Phosphoribosylformylglycinamidine synthase subunit PurL, gene purL (Smed_1505), UniProt A6U9L9, EC 6.3.5.3
  N(2)-formyl-N(1)-(5-phospho-beta-D-ribosyl)glycinamide + L-glutamine + ATP + H2O = 2-formamido-N(1)-(5-O-phospho-beta-D-ribosyl)acetamidine + L-glutamate + ADP + phosphate + H(+) [RHEA:17129]
  Location: Cytoplasm
  Function: Part of the phosphoribosylformylglycinamidine synthase complex involved in the purines biosynthetic pathway. Catalyzes the ATP-dependent conversion of formylglycinamide ribonucleotide (FGAR) and glutamine to yield formylglycinamidine ribonucleotide (FGAM) and glutamate. The FGAM synthase complex is composed of three subunits. PurQ produces an ammonia molecule by converting glutamine to glutamate. PurL transfers the ammonia molecule to FGAR to form FGAM in an ATP-dependent manner. PurS interacts with PurQ and PurL and is thought to assist in the transfer of the ammonia molecule from PurQ to PurL.
  Evidence for the pathway: by sequence model
Step 2 of 2: Phosphoribosylformylglycinamidine cyclo-ligase, gene purM (Smed_0792), UniProt A6U7L8, EC 6.3.3.1
  2-formamido-N(1)-(5-O-phospho-beta-D-ribosyl)acetamidine + ATP = 5-amino-1-(5-phospho-beta-D-ribosyl)imidazole + ADP + phosphate + H(+) [RHEA:23032]
  Location: Cytoplasm
  Evidence for the pathway: by sequence model

Sub-pathway: 5-amino-1-(5-phospho-D-ribosyl)imidazole-4-carboxamide from 5-amino-1-(5-phospho-D-ribosyl)imidazole-4-carboxylate
Step 1 of 2: Phosphoribosylaminoimidazole-succinocarboxamide synthase, gene purC (Smed_1498), UniProt A6U9L2, EC 6.3.2.6
  5-amino-1-(5-phospho-D-ribosyl)imidazole-4-carboxylate + L-aspartate + ATP = (2S)-2-[5-amino-1-(5-phospho-beta-D-ribosyl)imidazole-4-carboxamido]succinate + ADP + phosphate + 2 H(+) [RHEA:22628]
  Evidence for the pathway: by sequence model

Sub-pathway: 5-formamido-1-(5-phospho-D-ribosyl)imidazole-4-carboxamide from 5-amino-1-(5-phospho-D-ribosyl)imidazole-4-carboxamide (10-formyl THF route)
Step 1 of 1: Bifunctional purine biosynthesis protein PurH, gene purH (Smed_3189), UniProt A6UED3, EC 2.1.2.3, 3.5.4.10
  (6R)-10-formyltetrahydrofolate + 5-amino-1-(5-phospho-beta-D-ribosyl)imidazole-4-carboxamide = 5-formamido-1-(5-phospho-D-ribosyl)imidazole-4-carboxamide + (6S)-5,6,7,8-tetrahydrofolate [RHEA:22192]
  IMP + H2O = 5-formamido-1-(5-phospho-D-ribosyl)imidazole-4-carboxamide [RHEA:18445]
  Evidence for the pathway: by sequence model

Sub-pathway: IMP from 5-formamido-1-(5-phospho-D-ribosyl)imidazole-4-carboxamide
Step 1 of 1: Bifunctional purine biosynthesis protein PurH, gene purH (Smed_3189), UniProt A6UED3, EC 2.1.2.3, 3.5.4.10
  (6R)-10-formyltetrahydrofolate + 5-amino-1-(5-phospho-beta-D-ribosyl)imidazole-4-carboxamide = 5-formamido-1-(5-phospho-D-ribosyl)imidazole-4-carboxamide + (6S)-5,6,7,8-tetrahydrofolate [RHEA:22192]
  IMP + H2O = 5-formamido-1-(5-phospho-D-ribosyl)imidazole-4-carboxamide [RHEA:18445]
  Evidence for the pathway: by sequence model
